Organism: Homo sapiens
Source: CORUM
Cell line: HeLa cells
Purification: flag tag
Reference: PMID 16809764

Subunits (2):
- HDAC8 (histone deacetylase 8): Histone deacetylase 8
- HSPA1A (heat shock protein family A (Hsp70) member 1A): Heat shock 70 kDa protein 1A

Complex: HDAC8-HSPA1A complex
Phosphorylated HDAC8 preferentially recruits HSP70 to a complex that inhibits the CHIP (C-terminal heat shock protein interacting protein) E3 ligase-mediated degradation of hEST1 (PMID: 16809764).
Synonyms: HDAC8-HSP70 complex
Functions: heat shock protein binding; histone deacetylase binding; negative regulation of ubiquitin-dependent endocytosis
